24,25-Dihydroxyvitamin D 3
Mus musculus, Comparative Toxicogenomics Database, MeSH D015650

24,25-Dihydroxyvitamin D 3 results in increased activity of protein:
- Vdr (PMID 17997857)

Effects on cell and tissue processes:
- [Cytochrome P-450 Enzyme Inhibitors results in decreased vitamin D3 metabolic process] which results in decreased chemical synthesis of 24,25-Dihydroxyvitamin D 3, in Motor Neurons, Cell Line (PMID 26704532)
- [Ketoconazole results in decreased vitamin D3 metabolic process] which results in decreased chemical synthesis of 24,25-Dihydroxyvitamin D 3, in Motor Neurons, Cell Line (PMID 26704532)
